EC 5.6.2.3: DNA 5'-3' helicase (BRENDA) (part 1 of 6)
KEGG pathways: Pyrimidine metabolism
MetaCyc pathways: UTP and CTP dephosphorylation I; pyrimidine deoxyribonucleotides biosynthesis from CTP; pyrimidine deoxyribonucleotides de novo biosynthesis I; pyrimidine deoxyribonucleotides de novo biosynthesis III; pyrimidine deoxyribonucleotides de novo biosynthesis IV

Protein in Homo sapiens: TWNK (Q96RR1) [Korhonen 2003a, Longley 2010, Kaguni 2016, Sen 2016]; PIF1 (Q9H611) [Ziebarth 2009, Gu 2008, George 2009]; IGHMBP2 (P38935) [Biswas 2001]; studied in [Sen 2012, Guler 2012, Jemt 2011, Wu 2012b, Spies 2014, Korhonen 2003b, Khan 2016, Makowska-Grzyska 2010]; BRIP1 (Q9BX63) [Wu 2012a]; DDX11 (Q96FC9) (gene ChlR1 or DDX11) [Guo 2015]; DDX11 (Q96FC9) [Pisani 2018]; ERCC2 (P18074) [Vashisht 2015]; HELQ (Q8TDG4) [Li 2016]; HELB (Q8NG08) [Liu 2015]
Natural substrates and products in Homo sapiens: ATP + H2O -> ADP + phosphate (TWINKLE is the helicase at the mitochondrial DNA replication fork) [Korhonen 2003a]; HDHB interacts with the N-terminal domain of replication protein A 70-kDa subunit [Guler 2012]; the loading of TWINKLE onto a circular ssDNA in vitro is examined. TWINKLE is able to load onto circular ssDNA without the help of a loading factor and can support initiation of DNA replication on a closed circular dsDNA substrate in combination with only mitochondrial DNA polymerase gamma [Jemt 2011]; ATP + H2O -> ADP + phosphate [Guo 2015, Kaguni 2016, Pisani 2018, Vashisht 2015, Sen 2016, Li 2016, Liu 2015]; additional information; comment, then products: ChlR1 robustly unwinds DNA triplex substrates in an ATP-dependent manner requiring an 5'-ssDNA tail, ChlR1 can unwind an intramolecular triplex structure (not stated) [Guo 2015]; DDX11 is endowed with DNA-dependent ATPase and DNA helicase activities. DDX11 translocates on single-stranded DNA with a 5' to 3' directionality requiring ATP or, to a lesser extent, dATP to fuel this activity. DDX11 DNA strand separation requires a 5'-single-stranded region for helicase loading, since blunt-ended duplex structures do not support DNA unwinding. DDX11 helicase reaction requirements and DNA substrate specificity, overview. DDX11 preferentially unwinds forked duplex DNA substrates with non-complementary 5'- and 3'-single-stranded arms. A 3'-tail having a length between 5- and 10-nt and a 5'-tail of at least 15-nt are required for the helicase to optimally melt double-stranded DNA, duplexes having blunt ends or only a 3'-tail are not unwound. Human DDX11 directly interacts with the Ctf18-replication factor C (RFC) complex, the proliferating cell nuclear antigen (PCNA) factor, and the flap endonuclease 1 (FEN-1) [Pisani 2018]
Substrates and products in Homo sapiens: ATP + H2O -> ADP + phosphate (TWINKLE is a DNA helicase with 5' to 3' directionality. The enzyme needs a stretch of 10 nucleotides of single-stranded DNA on the 5'-side of the duplex to unwind duplex DNA. In addition, helicase activity is not observed unless a short single-stranded 3'-tail is present. UTP efficiently supports DNA unwinding. ATP, GTP, and dTTP are less effective) [Korhonen 2003a]; dTTP + H2O -> dTDP + phosphate (TWINKLE is a DNA helicase with 5' to 3' directionality. The enzyme needs a stretch of 10 nucleotides of single-stranded DNA on the 5'-side of the duplex to unwind duplex DNA. In addition, helicase activity is not observed unless a short single-stranded 3'-tail is present. UTP efficiently supports DNA unwinding. ATP, GTP, and dTTP are less effective) [Korhonen 2003a]; GTP + H2O -> GDP + phosphate (TWINKLE is a DNA helicase with 5' to 3' directionality. The enzyme needs a stretch of 10 nucleotides of single-stranded DNA on the 5'-side of the duplex to unwind duplex DNA. In addition, helicase activity is not observed unless a short single-stranded 3'-tail is present. UTP efficiently supports DNA unwinding. ATP, GTP, and dTTP are less effective) [Korhonen 2003a]; UTP + H2O -> UDP + phosphate (TWINKLE is a DNA helicase with 5' to 3' directionality. The enzyme needs a stretch of 10 nucleotides of single-stranded DNA on the 5'-side of the duplex to unwind duplex DNA. In addition, helicase activity is not observed unless a short single-stranded 3'-tail is present. UTP efficiently supports DNA unwinding. ATP, GTP, and dTTP are less effective) [Korhonen 2003a]; ATP + H2O -> ADP + phosphate [Ziebarth 2009, Gu 2008, Longley 2010, Wu 2012a, Guler 2012, Guo 2015]; ATP + H2O -> ADP + phosphate (DNA unwinding in 5' to 3' direction) [Biswas 2001]; ATP + H2O -> ADP + phosphate (hPifHD (core helicase domain) only unwinds the substrate with a 5' single-stranded DNA (ssDNA) overhang and is a 5' to 3' helicase. Pif1 specifically recognizes and unwinds DNA structures resembling putative stalled replication forks. Notably, the enzyme requires both arms of the replication fork-like structure to initiate efficient unwinding of the putative leading replication strand of such substrates. This DNA structure-specific mode of initiation of unwinding is intrinsic to the conserved core helicase domain (hPifHD) that also possesses a strand annealing activity) [George 2009]; efficiency of unwinding is enhanced in the presence of a heterologous single strand-binding protein or a single-stranded (ss) DNA that is complementary to the unwound strand. TWINKLE has an antagonistic activity of annealing two complementary ssDNAs that interferes with unwinding in the absence of gp2.5 single strand-binding protein or ssDNA trap. Only ssDNA and not dsDNA competitively inhibits the annealing activity, although both DNAs bind with high affinities [Sen 2012]
Substrates and products in Homo sapiens: UTP + H2O -> UDP + phosphate [Sen 2012, Sen 2016]; ATP + H2O enzyme ChlR1 fails to unwind the triplex substrate in the absence of ATP or in the presence of ADP or ATPgammaS; products: ADP + phosphate [Guo 2015]; ChlR1 robustly unwinds DNA triplex substrates in an ATP-dependent manner requiring an 5'-ssDNA tail, ChlR1 can unwind an intramolecular triplex structure; products: (not stated) [Guo 2015]; the purified recombinant ChlR1 protein is a DNA-dependent ATPase and unwinds partial duplex DNA substrates with a preferred 5' to 3' directionality, triplex DNA is the preferred DNA substrate for ChlR1, analysis of diverse DNA substrates, overview; products: (not stated) [Guo 2015]; three catalytic activities are ascribed to the recombinant human mtDNA helicase: DNA-dependent NTPase, 5'-3' dsDNA unwinding, and nucleotide-independent ssDNA annealing. DNA primase activity associated with the N-terminal half of the T7 gp4 primase-helicase has not been found. DNA unwinding assay on oligonucleotide substrates, the DNA-dependent ATPase assay, several DNA binding assays and the replisome assay are employed [Kaguni 2016]; purified recombinant human DDX11 protein possesses ATPase-dependent DNA unwinding activity in vitro. Comprehensive analysis of the DDX11 helicase reaction requirements and DNA substrate specificity, overview [Pisani 2018]; TWINKLE uses DNA annealing function to actively catalyze strand-exchange reaction between the unwinding substrate and a homologous single-stranded DNA. The mechanism of strand-exchange involves active coupling of unwinding and annealing reactions by the TWINKLE. Unlike strand-annealing, the strand-exchange reaction requires nucleotide hydrolysis and is greatly stimulated by short region of homology between the recombining DNA strands that promote joint molecule formation to initiate strand-exchange. ssDNA and dsDNA oligodeoxynucleotides of different sizes are used as helicase substrates for unwinding and strand-exchange reaction assay, substrate specificity for unwinding, strand-exchange, and branch migration with UTP as cosubstrate, detailed overview. Complementarity between the recombining strands is crucial for TWINKLE catalyzed strand-exchange reaction. TWINKLE is catalyzing the reactions of strand-exchange and joint molecule formation by using its DNA unwinding and annealing activities. TWINKLE translocates on the 5'-strand of the fork DNA to catalyze the strand-exchange reaction, and it catalyzes homologous branch migration reaction [Sen 2016]
Substrates and products in Homo sapiens: in vitro, the enzyme stimulates Rad51-mediated heteroduplex extension in 5'-3' direction [Liu 2015]; the enzyme uses ATP to fuel duplex unwinding [Spies 2014]; TWINKLE is the helicase at the mitochondrial DNA replication fork with 5' to 3' directionality and distinct substrate requirements. The protein needs a stretch of 10 nucleotides of single-stranded DNA on the 5'-side of the duplex to unwind duplex DNA. In addition, helicase activity is not observed unless a short single-stranded 3'-tail is present. The helicase activity has an absolute requirement for hydrolysis of a nucleoside 5'-triphosphate, with UTP being the optimal substrate [Korhonen 2003b]; although the enzyme behaves as a traditional 5' to 3' helicase on conventional forked duplex substrates, fuelled by the hydrolysis of nucleoside triphosphate, it efficiently dissociates D-loop DNA substrates irrespective of whether it possesses a 5' or 3' single-stranded tailed invading strand. In contrast, the enzyme branch-migrates an open-ended mobile three-stranded DNA structure with a strong 5' to 3' directionality preference. The enzyme can load onto single-stranded DNA circles or double-stranded DNA bubble structures, and it binds both single-stranded and double-stranded DNA [Khan 2016]; the enzyme catalyzes duplex unwinding in the 5'-3' direction [Makowska-Grzyska 2010]
Cofactors in Homo sapiens: [4Fe-4S]-center [Spies 2014]; ATP [Korhonen 2003b]; CTP (very poor co-effector) [Korhonen 2003b]; dTTP [Korhonen 2003b]; GTP [Korhonen 2003b]; UTP (best cofactor) [Korhonen 2003b]
Metals and ions in Homo sapiens: MgUTP (MgUTP stabilizes hexamers over higher oligomers) [Sen 2012]; Mg2+ [Jemt 2011]; Fe-S [Wu 2012b]; Mg2+ required [Guo 2015]; Mg2+ (required) [Kaguni 2016, Pisani 2018, Vashisht 2015, Sen 2016, Li 2016, Liu 2015]; Zn2+ (the enzyme contains a zinc binding-like domain (ZBD)) [Kaguni 2016]; Fe2+ (presence of an iron-sulfur cluster (Fe-S) domain) [Pisani 2018]; Mg2+ (4.5 mM used in assay conditions) [Korhonen 2003b]
Activators (+) in Homo sapiens: mitochondrial single-stranded DNA-binding protein (stimultes the enzyme) [Korhonen 2003a]; no significant stimulation by Escherichia coli ssDNA-binding protein [Biswas 2001]; replication protein A (from yeast or human) [Biswas 2001]; single-stranded DNA (more than 5fold stimulation of ATPase activity) [Biswas 2001]; single-stranded DNA (nonstructural single-stranded DNA greatly stimulates ATPase activity due to a high affinity for PIF1, even though PIF1 preferentially unwinds forked substrates. The N-terminal portion oF PIF1 helicase, named the PIF1 N-terminal (PINT) domain, contributes to enhancing the interaction with single-stranded DNA through intrinsic binding activity) [Gu 2008]; mitochondrial single-stranded DNA-binding protein (mtSSB, stimulation of dsDNA unwinding by human mtDNA helicase by wild-type mtSSB and several variant forms, targeting amino acid residues that are conserved among mtSSBs, overview. Maximal stimulation of human mtDNA helicase can be achieved both by human mtSSB and non-cognate SSBs including Drosophila melanogaster mtSSB and Escherichia coli SSB, several of the human variants exhibit substantially reduced stimulation. The variants E33A/G34A/K35A in loop 1,2 (according to the nomenclature adopted for Escherichia coli SSB) and Y100A/G101A/E102A in loop 4,5-2 show an about 40% reduced stimulation, while DS51-L59 in loop 2,3 shows a 15% reduction. Specific functional and perhaps physical interactions facilitate dsDNA unwinding by human mtDNA helicase) [Kaguni 2016]; mitochondrial single-stranded DNA-binding protein [Korhonen 2003b]
Inhibitors (-) in Homo sapiens: ATPgammaS [Korhonen 2003a]; replication protein A (inhibits unwinding and annealing activities) [Gu 2008]; benzoquinoquinoxaline BQQ, inhibits ChlR1 triplex DNA unwinding activity [Guo 2015]; enzyme ChlR1 fails to unwind the triplex substrate in the absence of ATP or in the presence of ADP or ATPgammaS [Guo 2015]; ssDNA (the ssDNA annealing activity opposes the dsDNA unwinding activity of human mtDNA helicase in the absence of an SSB or a ssDNA trap, and only ssDNA but not dsDNA serves as a competitive inhibitor of annealing activity even though the helicase is shown to bind dsDNA) [Kaguni 2016]; inhibited at low concentrations of the non-hydrolyzable ATP analogue, ATPgammaS [Korhonen 2003b]; mitochondrial transcription factor A (171 or 342 nM completely inhibit helicase activity) [Khan 2016]
KM in Homo sapiens: 0.061 mM for ATP [Biswas 2001]; 0.0038 mM for ATP (pH 8.0, 30°C, with saturating concentration of M13 mp18 ssDNA) [Gu 2008]; 0.84 mM for ATP (mutant A318T, pH 7.5, 37°C, in the presence of calf thymus DNA) [Longley 2010]; 1 mM for ATP (mutant W315L, pH 7.5, 37°C, in the presence of calf thymus DNA) [Longley 2010]; 1.02 mM for ATP (mutant K319T, pH 7.5, 37°C, in the presence of calf thymus DNA) [Longley 2010]; 1.03 mM for ATP (mutant R354P, pH 7.5, 37°C, in the presence of calf thymus DNA) [Longley 2010]; 1.04 mM for ATP (mutant R334Q, pH 7.5, 37°C, in the presence of calf thymus DNA) [Longley 2010]; 1.08 mM for ATP (mutant T457I, pH 7.5, 37°C, in the presence of calf thymus DNA) [Longley 2010]; 1.1 mM for ATP (mutant W474C, pH 7.5, 37°C, in the presence of calf thymus DNA) [Longley 2010]; 1.17 mM for ATP (mutant S369Y pH 7.5, 37°C, in the presence of calf thymus DNA) [Longley 2010]; 1.22 mM for ATP (mutant A475P, pH 7.5, 37°C, in the presence of calf thymus DNA) [Longley 2010]; 1.22 mM for ATP (wild-type wit His-tag, pH 7.5, 37°C, in the presence of calf thymus DNA) [Longley 2010]; 1.24 mM for ATP (mutant R357P, pH 7.5, 37°C, in the presence of calf thymus DNA) [Longley 2010]; 1.3 mM for ATP (mutant A359T, pH 7.5, 37°C, in the presence of calf thymus DNA) [Longley 2010]; 1.32 mM for ATP (mutant P335L, pH 7.5, 37°C, in the presence of calf thymus DNA) [Longley 2010]; 1.43 mM for ATP (wild-type without His-tag, pH 7.5, 37°C, in the presence of calf thymus DNA) [Longley 2010]; 1.44 mM for ATP (mutant F485L, pH 7.5, 37°C, in the presence of calf thymus DNA) [Longley 2010]; 1.81 mM for ATP (mutant R303W, pH 7.5, 37°C, in the presence of calf thymus DNA) [Longley 2010]; 1.82 mM for ATP (mutant K319E, pH 7.5, 37°C, in the presence of calf thymus DNA) [Longley 2010]; 1.89 mM for ATP (mutant S369P, pH 7.5, 37°C, in the presence of calf thymus DNA) [Longley 2010]; 1.96 mM for ATP (mutant Y508C, pH 7.5, 37°C, in the presence of calf thymus DNA) [Longley 2010]; 2.23 mM for ATP (mutant I367T, pH 7.5, 37°C, in the presence of calf thymus DNA) [Longley 2010]; 2.48 mM for ATP (mutant R374Q , pH 7.5, 37°C, in the presence of calf thymus DNA) [Longley 2010]; 4.55 mM for ATP (mutant L381P, pH 7.5, 37°C, in the presence of calf thymus DNA) [Longley 2010]; 1.4 mM for UTP (pH 7.5, 30°, in the presence of forked DNA) [Sen 2012]; 1.6 mM for UTP (pH 7.5, 30°, in the presence of ssDNA) [Sen 2012]; 1.7 mM for UTP (pH 7.5, 30°, in the presence of ssM13mp18) [Sen 2012]
KM in Homo sapiens: 3.4 mM for UTP (pH 7.5, 30°, in the absence DNA) [Sen 2012]; 0.89 mM for ATP (wild-type, pH 7.4, 30°C, in the presence of M13 ssDNA) [Wu 2012a]; 1.4 mM for ATP (mutant DELTA Q25, pH 7.4, 30°C, in the presence of M13 ssDNA) [Wu 2012a]; 1.5 mM for ATP (mutant Q25A, pH 7.4, 30°C, in the presence of M13 ssDNA) [Wu 2012a]; 1.6 mM for ATP (wild-type, pH 7.4, 30°C, in the absence of DNA) [Wu 2012a]; 1.8 mM for ATP (mutant Q25A, pH 7.4, 30°C, in the absence of DNA) [Wu 2012a]; 1.9 mM for ATP (mutant DELTA Q25, pH 7.4, 30°C, in the absence of DNA) [Wu 2012a]
kcat in Homo sapiens: 0.66 s-1 for ATP (mutant A475P, pH 7.5, 37°C, in the presence of calf thymus DNA) [Longley 2010]; 0.7 s-1 for ATP (mutant W474C, pH 7.5, 37°C, in the presence of calf thymus DNA) [Longley 2010]; 0.88 s-1 for ATP (mutant T457I, pH 7.5, 37°C, in the presence of calf thymus DNA) [Longley 2010]; 0.98 s-1 for ATP (mutant K319T, pH 7.5, 37°C, in the presence of calf thymus DNA) [Longley 2010]; 1.01 s-1 for ATP (mutant R334Q, pH 7.5, 37°C, in the presence of calf thymus DNA) [Longley 2010]; 1.06 s-1 for ATP (mutant A359T, pH 7.5, 37°C, in the presence of calf thymus DNA) [Longley 2010]; 1.08 s-1 for ATP (mutant P335L, pH 7.5, 37°C, in the presence of calf thymus DNA) [Longley 2010]; 1.13 s-1 for ATP (mutant W315L, pH 7.5, 37°C, in the presence of calf thymus DNA) [Longley 2010]; 1.15 s-1 for ATP (mutant F485L, pH 7.5, 37°C, in the presence of calf thymus DNA) [Longley 2010]; 1.18 s-1 for ATP (mutant R354P, pH 7.5, 37°C, in the presence of calf thymus DNA) [Longley 2010]; 1.19 s-1 for ATP (mutant A318T, pH 7.5, 37°C, in the presence of calf thymus DNA) [Longley 2010]; 1.52 s-1 for ATP (mutant R357P, pH 7.5, 37°C, in the presence of calf thymus DNA) [Longley 2010]; 1.9 s-1 for ATP (wild-type wit His-tag, pH 7.5, 37°C, in the presence of calf thymus DNA) [Longley 2010]; 1.94 s-1 for ATP (mutant S369Y pH 7.5, 37°C, in the presence of calf thymus DNA) [Longley 2010]; 2.04 s-1 for ATP (mutant Y508C, pH 7.5, 37°C, in the presence of calf thymus DNA) [Longley 2010]; 2.09 s-1 for ATP (mutant S369P, pH 7.5, 37°C, in the presence of calf thymus DNA) [Longley 2010]; 2.17 s-1 for ATP (mutant R374Q , pH 7.5, 37°C, in the presence of calf thymus DNA) [Longley 2010]; 2.18 s-1 for ATP (wild-type without His-tag, pH 7.5, 37°C, in the presence of calf thymus DNA) [Longley 2010]; 2.24 s-1 for ATP (mutant K319E, pH 7.5, 37°C, in the presence of calf thymus DNA) [Longley 2010]; 2.29 s-1 for ATP (mutant R303W, pH 7.5, 37°C, in the presence of calf thymus DNA) [Longley 2010]; 2.89 s-1 for ATP (mutant I367T, pH 7.5, 37°C, in the presence of calf thymus DNA) [Longley 2010]; 8.31 s-1 for ATP (mutant L381P, pH 7.5, 37°C, in the presence of calf thymus DNA) [Longley 2010]; 0.07 s-1 for ATP (mutant DELTA Q25, pH 7.4, 30°C, in the absence of DNA) [Wu 2012a]; 0.075 s-1 for ATP (mutant K52R, pH 7.4, 30°C, in the presence of M13 ssDNA) [Wu 2012a]; 0.085 s-1 for ATP (mutant K52R, pH 7.4, 30°C, in the presence of M13 ssDNA) [Wu 2012a]; 0.155 s-1 for ATP (mutant Q25A, pH 7.4, 30°C, in the absence of DNA) [Wu 2012a]
kcat in Homo sapiens: 0.2 s-1 for ATP (wild-type, pH 7.4, 30°C, in the absence of DNA) [Wu 2012a]; 1.68 s-1 for ATP (mutant DELTA Q25, pH 7.4, 30°C, in the presence of M13 ssDNA) [Wu 2012a]; 3.6 s-1 for ATP (mutant Q25A, pH 7.4, 30°C, in the presence of M13 ssDNA) [Wu 2012a]; 43.3 s-1 for ATP (wild-type, pH 7.4, 30°C, in the presence of M13 ssDNA) [Wu 2012a]
kcat/KM in Homo sapiens: 0.54 mM-1 s-1 for ATP (mutant A475P, pH 7.5, 37°C, in the presence of calf thymus DNA) [Longley 2010]; 0.64 mM-1 s-1 for ATP (mutant W474C, pH 7.5, 37°C, in the presence of calf thymus DNA) [Longley 2010]; 0.8 mM-1 s-1 for ATP (mutant F485L, pH 7.5, 37°C, in the presence of calf thymus DNA) [Longley 2010]; 0.81 mM-1 s-1 for ATP (mutant A359T, pH 7.5, 37°C, in the presence of calf thymus DNA) [Longley 2010]; 0.81 mM-1 s-1 for ATP (mutant T457I, pH 7.5, 37°C, in the presence of calf thymus DNA) [Longley 2010]; 0.82 mM-1 s-1 for ATP (mutant P335L, pH 7.5, 37°C, in the presence of calf thymus DNA) [Longley 2010]; 0.88 mM-1 s-1 for ATP (mutant R374Q , pH 7.5, 37°C, in the presence of calf thymus DNA) [Longley 2010]; 0.96 mM-1 s-1 for ATP (mutant K319T, pH 7.5, 37°C, in the presence of calf thymus DNA) [Longley 2010]; 0.97 mM-1 s-1 for ATP (mutant R334Q, pH 7.5, 37°C, in the presence of calf thymus DNA) [Longley 2010]; 1.04 mM-1 s-1 for ATP (mutant Y508C, pH 7.5, 37°C, in the presence of calf thymus DNA) [Longley 2010]; 1.11 mM-1 s-1 for ATP (mutant S369P, pH 7.5, 37°C, in the presence of calf thymus DNA) [Longley 2010]; 1.13 mM-1 s-1 for ATP (mutant W315L, pH 7.5, 37°C, in the presence of calf thymus DNA) [Longley 2010]; 1.15 mM-1 s-1 for ATP (mutant R354P, pH 7.5, 37°C, in the presence of calf thymus DNA) [Longley 2010]; 1.23 mM-1 s-1 for ATP (mutant K319E, pH 7.5, 37°C, in the presence of calf thymus DNA) [Longley 2010]; 1.23 mM-1 s-1 for ATP (mutant R357P, pH 7.5, 37°C, in the presence of calf thymus DNA) [Longley 2010]; 1.27 mM-1 s-1 for ATP (mutant R303W, pH 7.5, 37°C, in the presence of calf thymus DNA) [Longley 2010]; 1.3 mM-1 s-1 for ATP (mutant I367T, pH 7.5, 37°C, in the presence of calf thymus DNA) [Longley 2010]; 1.42 mM-1 s-1 for ATP (mutant A318T, pH 7.5, 37°C, in the presence of calf thymus DNA) [Longley 2010]; 1.53 mM-1 s-1 for ATP (wild-type without His-tag, pH 7.5, 37°C, in the presence of calf thymus DNA) [Longley 2010]; 1.55 mM-1 s-1 for ATP (wild-type wit His-tag, pH 7.5, 37°C, in the presence of calf thymus DNA) [Longley 2010]; 1.67 mM-1 s-1 for ATP (mutant S369Y pH 7.5, 37°C, in the presence of calf thymus DNA) [Longley 2010]; 1.83 mM-1 s-1 for ATP (mutant L381P, pH 7.5, 37°C, in the presence of calf thymus DNA) [Longley 2010]
Function in Homo sapiens: malfunction (HDHB knockdown impairs recovery from replication stress) [Guler 2012]; physiological function (cellular exposure to UV irradiation, camptothecin, or hydroxyurea induces accumulation of HDHB on chromatin in a dose- and time-dependent manner, preferentially in S phase cells. Replication stress-induces recruitment of HDHB to chromatin is independent of checkpoint signaling but correlates with the level of replication protein A recruited to chromatin) [Guler 2012]; evolution ChlR1 is a superfamily 2 DNA helicase that contains a conserved iron-sulfur domain. In humans exist four iron-sulfur DNA helicases, XPD, FANCJ, RTEL1, and ChlR1, that are implicated in autosomal recessive genetic diseases [Guo 2015]; malfunction (an NTD only construct (DELTA372-684) shows no ATPase activity. Several naturally occurring mutations in the enzyme sequence are determinated, e.g. pathogenic mutations in the linker region and CTD in that affect the functional organization) [Kaguni 2016]; structure comparisons of human, mouse, and Drosophila melanogaster enzymes, modular architecture, overview. Structural model for the RNA polymerase-like domain (RPD) of human mtDNA helicase, overview. In the C-terminal half of the NTD of human mtDNA helicase, the RPD adopts a conformation comprising two subdomains: an N-terminal region and a TOPRIM fold [Kaguni 2016]; physiological function (DNA helicases are essential components of the DNA replication, repair and recombination machinery across taxa. The replicative DNA helicases are members of the AAA+ family of ATPases and contain a conserved alpha-beta core structure domain that carries the conserved amino acid sequence motifs required for nucleotide hydrolysis. The ssDNA annealing activity opposes the dsDNA unwinding activity of human mtDNA helicase in the absence of an SSB or a ssDNA trap, and only ssDNA but not dsDNA serves as a competitive inhibitor of annealing activity even though the helicase is shown to bind dsDNA. The ssDNA annealing activity might be involved in recombination-mediated replication, a mtDNA replication mechanism supported by physiological studies of mtDNA replication intermediates from human heart, or possibly in replication fork regression during DNA repair as has been described in prokaryotic and nuclear genomes. Importance of the enzyme for mitochondrial function and human health) [Kaguni 2016]; evolution (the enzyme belongs to the family of the iron-sulfur cluster containing DNA helicases, and the superfamily 2 (SF2) DNA helicases. SF2 Fe-S DNA helicases play critical functions in the maintenance of genome stability and are linked to rare genetic syndromes and cancer predisposition. An ancestral DDX11 gene might have given rise to a novel family of genes that are characterized by a common subtelomeric location and a similar C-terminal sequence. The function of DDX11 in sister chromatid cohesion establishment appears to be conserved throughout the evolution from yeast to humans) [Pisani 2018]
Function in Homo sapiens: malfunction (autosomal recessive mutations of the DDX11 gene are responsible for a rare cohesinopathy, a rare genetic disorder named Warsaw breakage syndrome, showing both chromosomal breakages and chromatid cohesion defects. Depletion of either DDX11 or FEN-1 by siRNAs results in cohesion defects in human cells) [Pisani 2018]; metabolism (role of human DDX11 in cellular DNA metabolism and relevant protein interactions, overview. DDX11 is reported to interact with a number of different proteins involved in DNA replication, DNA damage response, sister chromatid cohesion and chromatin architecture and is thought to be a key player in all these important cellular pathways. Human DDX11 directly interacts with and stimulate the enzymatic activity of FEN-1) [Pisani 2018]; three-dimensional homology model of DDX11 using as templates both the 10 A resolution cryo-EM structure of human XPD in the TFIIH complex (PDB ID 5IVW), as well as the high resolution crystallographic structure of archaeal XPD enzyme from Thermoplasma acidophilum (PDB ID 4A15) [Pisani 2018]; physiological function (DDX11 plays multifaceted roles in genome stability maintenance. Potential role of human DDX11 in oncogenesis. DDX11 functions in sister chromatid cohesion, in DNA repair, and in DNA repair and replication fork stabilization, detailed overview. The helicase activity of DDX11 is shown to be capable of displacing duplex regions up to 100 base pairs, which can be extended to 500 base pairs by replication protein A (RPA) or the Ctf18-RFC complex. DDX11 is endowed with DNA-dependent ATPase and DNA helicase activities. DDX11 translocates on single-stranded DNA with a 5' to 3' directionality requiring ATP or, to a lesser extent, dATP to fuel this activity. Moreover, DDX11 DNA strand separation requires a 5'-single-stranded region for helicase loading, since blunt-ended duplex structures do not support DNA unwinding) [Pisani 2018]; malfunction (fibroblasts derived from xeroderma pigmentosum patients harboring mutations in XPD display increased sensitivity to UV-induced DNA damage due to defects in the NER pathway and this mutant phenotype can be rescued by expression of wild-type XPD. The XPD-DELTA277-286 mutant that is defective in MMS19 binding is able to complement the UV sensitivity phenotype of XPD-deficient fibroblasts. Although the expression of wild-type XPD is able to rescue the UV sensitivity defects seen in these cells, the expression of the XPD-DELTA277-286 mutant does not rescue the phenotype, suggesting that this mutant is incapable of fully supporting NER. Identification of a docking site in XPD that is required for recognition by the CIA targeting complex, which may have important implications for recognition of Fe-S proteins by the CIA targeting complex) [Vashisht 2015]
Function in Homo sapiens: metabolism (the association of the xeroderma pigmentosum group D DNA helicase (XPD) with transcription factor IIH is regulated by the cytosolic iron-sulfur cluster assembly pathway, assembly of an Fe-S cluster on XPD requires the CIA targeting complex) [Vashisht 2015]; enzyme XPD is present in two mutually exclusive protein complexes, i.e. with TFIIH complex subunits (XPB, cyclin H, CDK7, and GTF2H1) as well as with the CIA targeting complex (MMS19, CIAO1, and FAM96B), proteomic analysis, overview. XPD assembly into TFIIH requires sufficient cellular iron and the ability to bind an Fe-S cluster cofactor. Physical association of XPD with MMS19 is required for both its incorporation into TFIIH and DNA repair [Vashisht 2015]; metabolism (human mitochondrial (mt) DNA is replicated by a minimal T7-like replisome that consists of the nuclear-encoded DNA polymerase gamma, DNA helicase TWINKLE, and single strand DNA binding protein (mtSSB)) [Sen 2016]; physiological function (the human mitochondrial DNA replisome is the ring-shaped helicase TWINKLE, which catalyzes branch migration by resolving homologous four-way junction DNA. Despite being a helicase, TWINKLE has unique DNA annealing activity. TWINKLE uses DNA annealing function to actively catalyze strand-exchange reaction between the unwinding substrate and a homologous single-stranded DNA. The mechanism of strand-exchange involves active coupling of unwinding and annealing reactions by the TWINKLE. TWINKLE catalyzes branch migration by resolving homologous four-way junction DNA. These four DNA modifying activities of TWINKLE: strand-separation, strand-annealing, strand-exchange, and branch migration suggesting a dual role of TWINKLE in mitochondrial DNA maintenance. In addition to playing a major role in fork progression during leading strand DNA synthesis, TWINKLE is involved in recombinational repair of the human mitochondrial DNA) [Sen 2016]; evolution (HELQ is a superfamily II DNA helicase) [Li 2016]; malfunction (deficiency of the helicase, POLQ-like (HELQ) gene increases the risk of ovarian cancer) [Li 2016]; structure-function analysis of DNA helicase HELQ, overview. Three-dimensional ligand binding model, the ligand binding sites are distributed over Ile333, Lys335, Tyr337, Gln340, Ser362, Gly363, Gly364, Lys365, Thr366, Leu367, Lys397, and Asn678 [Li 2016]; physiological function (the dominant functions of HELQ are ATP-dependent helicase activity and participation in the DNA repair process. Analysis of the role of HELQ in DNA replicaxadtion, DNA repair and maintenance of genomic stability. Molecular function ontology of HELQ, overview) [Li 2016]
Function in Homo sapiens: evolution (DNA helicase B is a robust 5'-3' superfamily I DNA helicase conserved among vertebrates) [Liu 2015]; malfunction (HDHB silencing results in reduced sister chromatid exchange, impaired homologous recombination repair, and delayed RPA late stage foci formation induced by ionizing radiation. A helicase-defective mutant HDHB fails to promote this reaction. HDHB-depleted cells have fewer sister chromatid exchange events and impaired homologous recombination repair induced by I-SceI cleavage on a chromosomal recombination reporter cassette. Ectopically expressed HDHB colocalizes with Rad51, Rad52, RPA and ssDNA. The ionizing radiation (IR)-induced RPA late-stage foci formation is reduced in HDHB-depleted cells, while Rad51 and gammaH2AX foci formation is not affected by HDHB silencing) [Liu 2015]; malfunction (enzyme silencing results in reduced sister chromatid exchange, impaired homologous recombination repair, and delayed replication protein A late-stage foci formation induced by ionizing radiation) [Liu 2015]; physiological function (human DNA helicase B (HDHB) is a robust 5'-3' DNA helicase which accumulates on chromatin in cells exposed to DNA damage. HDHB facilitates cellular recovery from replication stress, it plays a role in DNA damage response. In vitro, HDHB stimulates Rad51-mediated heteroduplex extension in 5'-3' direction. HDHB promotes homologous recombination in vivo and stimulates 5'-3' heteroduplex extension during Rad51-mediated strand exchange in vitro) [Liu 2015]; physiological function (the enzyme facilitates cellular recovery from replication stress. The enzyme promotes homologous recombination in vivo and stimulates 5'-3' heteroduplex extension during Rad51-mediated strand exchange in vitro) [Liu 2015]; physiological function (the enzyme is an essential player in mitochondrial DNA replication) [Khan 2016]

References:
[Korhonen 2003a] Korhonen, J.A.; Gaspari, M.; Falkenberg M. TWINKLE has 5' -> 3' DNA helicase activity and is specifically stimulated by mitochondrial single-stranded DNA-binding protein (2003), J. Biol. Chem., 278, 48627-48632.
[Ziebarth 2009] Ziebarth, T.D.; Kaguni, L.S. Purification strategy for recombinant forms of the human mitochondrial DNA helicase (2009), Methods Mol. Biol., 554, 121-126.
[Biswas 2001] Biswas, E.E; Nagele, R.G.; Biswas, S. A novel human hexameric DNA helicase: expression, purification and characterization. (2001), Nucleic Acids Res., 29, 1733-1740.
[Gu 2008] Gu, Y.; Masuda, Y.; Kamiya, K. Biochemical analysis of human PIF1 helicase and functions of its N-terminal domain (2008), Nucleic Acids Res., 36, 6295-6308.
[George 2009] George, T.; Wen, Q.; Griffiths, R.; Ganesh, A.; Meuth, M.; Sanders, C.M. Human Pif1 helicase unwinds synthetic DNA structures resembling stalled DNA replication forks (2009), Nucleic Acids Res., 37, 6491-6502.
[Longley 2010] Longley, M.J.; Humble, M.M.; Sharief, F.S.; Copeland, W.C. Disease variants of the human mitochondrial DNA helicase encoded by C10orf2 differentially alter protein stability, nucleotide hydrolysis, and helicase activity (2010), J. Biol. Chem., 285, 29690-29702.
[Sen 2012] Sen, D.; Nandakumar, D.; Tang, G.Q.; Patel, S.S. Human mitochondrial DNA helicase TWINKLE is both an unwinding and annealing helicase (2012), J. Biol. Chem., 287, 14545-14556.
[Wu 2012a] Wu, Y.; Sommers, J.A.; Loiland, J.A.; Kitao, H.; Kuper, J.; Kisker, C.; Brosh, R.M. The Q Motif of Fanconi Anemia Group J Protein (FANCJ) DNA Helicase Regulates Its Dimerization, DNA Binding, and DNA Repair Function (2012), J. Biol. Chem., 287, 21699-21716.
[Guler 2012] Guler, G.D.; Liu, H.; Vaithiyalingam, S.; Arnett, D.R.; Kremmer, E.; Chazin, W.J.; Fanning, E. Human DNA helicase B (HDHB) binds to replication protein A and facilitates cellular recovery from replication stress (2012), J. Biol. Chem., 287, 6469-6481.
[Jemt 2011] Jemt, E.; Farge, G.; Baeckstroem, S.; Holmlund, T.; Gustafsson, C.M.; Falkenberg, M. The mitochondrial DNA helicase TWINKLE can assemble on a closed circular template and support initiation of DNA synthesis (2011), Nucleic Acids Res., 39, 9238-9249.
[Wu 2012b] Wu, Y.; Brosh, R.M. DNA helicase and helicase-nuclease enzymes with a conserved iron-sulfur cluster (2012), Nucleic Acids Res., 40, 4247-4260.
[Guo 2015] Guo, M.; Hundseth, K.; Ding, H.; Vidhyasagar, V.; Inoue, A.; Nguyen, C.H.; Zain, R.; Lee, J.S.; Wu, Y. A distinct triplex DNA unwinding activity of ChlR1 helicase (2015), J. Biol. Chem., 290, 5174-5189.
[Kaguni 2016] Kaguni, L.S.; Oliveira, M.T. Structure, function and evolution of the animal mitochondrial replicative DNA helicase (2016), Crit. Rev. Biochem. Mol. Biol., 51, 53-64 .
[Pisani 2018] Pisani, F.M.; Napolitano, E.; Napolitano, L.M.R.; Onesti, S. Molecular and cellular functions of the Warsaw breakage syndrome DNA helicase DDX11 (2018), Genes (Basel), 9, 564 .
[Vashisht 2015] Vashisht, A.A.; Yu, C.C.; Sharma, T.; Ro, K.; Wohlschlegel, J.A. The association of the Xeroderma pigmentosum group D DNA helicase (XPD) with transcription factor IIH is regulated by the cytosolic iron-sulfur cluster assembly pathway (2015), J. Biol. Chem., 290, 14218-14225 .
[Sen 2016] Sen, D.; Patel, G.; Patel, S.S. Homologous DNA strand exchange activity of the human mitochondrial DNA helicase TWINKLE (2016), Nucleic Acids Res., 44, 4200-4210 .
[Li 2016] Li, Y.P.; Yang, J.J.; Xu, H.; Guo, E.Y.; Yu, Y. Structure-function analysis of DNA helicase HELQ a new diagnostic marker in ovarian cancer (2016), Oncol. Lett., 12, 4439-4444 .
[Liu 2015] Liu, H.; Yan, P.; Fanning, E. Human DNA helicase B functions in cellular homologous recombination and stimulates Rad51-mediated 5-3 heteroduplex extension in vitro (2015), PLoS ONE, 10, e0116852 .
[Spies 2014] Spies, M. Two steps forward, one step back Determining XPD helicase mechanism by single-molecule fluorescence and high-resolution optical tweezers (2014), DNA Repair, 20, 58-70 .
[Korhonen 2003b] Korhonen, J.A.; Gaspari, M.; Falkenberg, M. TWINKLE has 5' -> 3' DNA helicase activity and is specifically stimulated by mitochondrial single-stranded DNA-binding protein (2003), J. Biol. Chem., 278, 48627-48632 .
[Khan 2016] Khan, I.; Crouch, J.D.; Bharti, S.K.; Sommers, J.A.; Carney, S.M.; Yakubovskaya, E.; Garcia-Diaz, M.; Trakselis, M.A.; Brosh, R.M. Biochemical characterization of the human mitochondrial replicative twinkle helicase substrate specificity, DNA branch migration, and ability to overcome blockades to DNA unwinding (2016), J. Biol. Chem., 291, 14324-14339 .
[Makowska-Grzyska 2010] Makowska-Grzyska, M.; Ziebarth, T.; Kaguni, L. Physical analysis of recombinant forms of the human mitochondrial DNA helicase (2010), Methods, 51, 411-415 .